ajugose biosynthesis II (galactinol-independent)

Organisms with evidence: Ajuga reptans
Source: MetaCyc

Reactions in order:
1. 2 raffinose => stachyose + sucrose (EC 2.4.1.-; RXN-8287)
   enzyme: stachyose synthase [Ajuga reptans], encoded by GGT1 (Q6TW99); inhibited by sucrose (competitive), galactinol
2. 2 stachyose => verbascose + raffinose (EC 2.4.1.-; RXN-8286)
   enzyme: verbascose synthase [Ajuga reptans], encoded by GGT1 (Q6TW99); inhibited by sucrose (competitive)
3. 2 verbascose => ajugose + stachyose (EC 2.4.1.-; RXN-8285)
   enzyme: ajugose synthase [Ajuga reptans], encoded by GGT1 (Q6TW99); inhibited by sucrose (competitive)

Genes (1): GGT1

Identifier: PWY-5343
Synonyms: verbascose biosynthesis II (galactinol-independent); ajugose biosynthesis II (via galactan:galactan galactosyltransferase)
Pathway class: Glycan Pathways; Oligosaccharide Biosynthesis
Expected taxonomic range: Magnoliopsida
